N,N-Dihydroxy-L-tryptophan (cpd20965) in ModelSEED biochemistry

formula C11H11N2O4, charge -1, mass 236.0; SMILES O=C([O-])[C@H](Cc1c[nH]c2ccccc12)N(O)O; InChIKey FKJQZUQEYSGYFZ-JTQLQIEISA-M

Synonyms: N2,N2-dihydroxy-L-tryptophan; N,N-dihydroxy-L-tryptophanate

KEGG C19717; MetaCyc CPD-13027; ChEBI 58729

Formed in:
- NADPH + O2 + H+ + N-Hydroxy-L-tryptophan => H2O + NADP + N,N-Dihydroxy-L-tryptophan (rxn16427, EC 1.14.13.125)
- O2 + N-Hydroxy-L-tryptophan + Reduced flavin <=> H2O + H+ + Flavin + N,N-Dihydroxy-L-tryptophan (rxn40526)
- O2 + N-Hydroxy-L-tryptophan + reduced [NADPH--hemoprotein reductase] <=> H2O + H+ + N,N-Dihydroxy-L-tryptophan + oxidized [NADPH--hemoprotein reductase] (rxn49663)
Consumed in:
- H+ + N,N-Dihydroxy-L-tryptophan => H2O + CO2 + 3-Indoleacetaldoxime (rxn16428, EC 1.14.13.125)